# Vdac1 (voltage-dependent anion channel 1)

Organism: Mus musculus
Source: PhosphoSitePlus regulatory sites

Modified sites with a known effect (2):
- T55 phosphorylation: SENGLEFtSSGSANT | domain Porin_3 | function: molecular association, regulation | protein binding: HK2 (disrupted) | PMID 34949833
- T93 phosphorylation: EKWNTDNtLGTEITV | function: protein degradation; molecular association, regulation | process: apoptosis, inhibited | protein binding: SYVN1 (induced) | PMID 38112098

Protein type: Channel, misc.; Membrane protein, integral; Mitochondrial
UniProt: Q60932
